A lipid-related gene of Macaca mulatta (LIPID MAPS Proteome Database).

KEGG pathways: Metabolic pathways; Phenylalanine metabolism
GO function: peroxiredoxin activity (IEA); phospholipase A2 activity (IEA)
GO process: phospholipid catabolic process (IEA); response to oxidative stress (IEA)
GO component: cytoplasm (IEA); extracellular space (IEA); extracellular vesicular exosome (IEA); membrane (IEA)
Domains: Alkyl hydroperoxide reductase subunit C/ Thiol specific antioxidant; Peroxiredoxin, AhpC-type; Peroxiredoxin, C-terminal; Thioredoxin-like fold

Name of this entry: PRDX6, peroxiredoxin 6 (Macaca mulatta).